NikR regulon
Thermoanaerobacter ethanolicus X514, RegPrecise 3

Biological process: Nickel homeostasis
Effector: Nickel ion, (Ni2+)
Regulator family: NikR
Regulator locus tag: Teth514_0193
Regulog: NikR - Thermoanaerobacterales
Regulator type: Transcription factor
Regulation mode: repressor
Size: 5 genes in 1 operons
Method: comparative genomics reconstruction; positions are relative to the first gene's start codon

Regulated operons:
- nikR-nikM-nikN-nikQ-nikO. Site: AGTGTTAT-(13)-ATAACACT at -34 (score 9.5). Genes: nikR (Teth514_0193): Nickel responsive regulator NikR, CopG family; nikM (Teth514_0192): Substrate-specific component NikM of nickel ECF transporter; nikN (Teth514_0191): Additional substrate-specific component NikN of nickel ECF transporter; nikQ (Teth514_0190): Transmembrane component NikQ of energizing module of nickel ECF transporter; nikO (Teth514_0189): ATPase component NikO of energizing module of nickel ECF transporter.
